Pathway figure: Synergistic Oncogenic Axes of HERV-K (HML-2)
Paper: Mechanisms biomarkers and therapeutic strategies of human endogenous retroviruses in cancer. Alfred Ndjekadom, et al. Discov Oncol. 2026 Dec;17(NA). PMC13212874, F3
Possible Homo sapiens genes, matched automatically to the figure's text: TP53, TP63, TP73, ERVK-8, ERVK-10, ERVK-9, ERVK-21, ERVK-18, ERVK-25, ERVK-24, ERVK-19, ERVK-11, ERVW-1, ERVK-20, ERVK-32

Caption: Synergistic Oncogenic Axes of HERV-K (HML-2). The schematic model synthesizes the dual-pathogen activity of HERV-K (HML-2), mapping its two complementary oncogenic pathways. (Left Pathway—Genomic Disruption): LTR-mediated insertional mutagenesis leads to the deletion or dysregulation of key tumor suppressor loci (e.g., PTEN) and oncogenes (e.g., MYC), seeding genomic instability. (Right Pathway—Immune Subversion): Proviral promoter activity drives the constitutive transcriptional upregulation of the immune checkpoint PD-L1, fostering an immune-evasive tumor microenvironment. The model is informed by evidence from TCGA pan-cancer datasets and functional validation studies [62]
